# ANG2 protein (gene ANG2, UniProt A6H6X2, BMDBP01699)

Organism: Bos taurus
Type: enzyme
General function: Involved in nucleic acid binding

## Associated metabolites
trans-Aconitic acid